Characterised fungal biosynthetic genes: aspochalasins (FunBGCs)

Organism: Aspergillus flavipes KLA03

Genes, in cluster order
- aspoE (4090 aa, +): polyketide synthase-nonribosomal peptide synthetase AspoE

References: PMID 35017571